# 4-nitrophenylphosphatase
EC 3.1.3.41
Class: Hydrolases > Acting on ester bonds > Phosphoric-monoester hydrolases
Systematic name: 4-nitrophenylphosphate phosphohydrolase
Also called: nitrophenyl phosphatase; p-nitrophenylphosphatase; para-nitrophenyl phosphatase; K-pNPPase; NPPase; PNPPase; Ecto-p-nitrophenyl phosphatase; p-nitrophenylphosphate phosphohydrolase

Reaction
4-nitrophenyl phosphate + H2O = 4-nitrophenol + phosphate

Reactions in KEGG
4-Nitrophenyl phosphate + H2O <=> 4-Nitrophenol + Orthophosphate (R03024)

Substrates
4-nitrophenyl phosphate; H2O

Products
4-nitrophenol; phosphate

Pathways
Aminobenzoate degradation (map00627)
Microbial metabolism in diverse environments (map01120)

Comment
A number of other substances, including phenyl phosphate, 4-nitrophenyl sulfate, acetyl phosphate and glycerol phosphate, are not substrates.

Orthologs
4-nitrophenyl phosphatase (K01101): budding yeast PHO13

History
EC 3.1.3.41 created 1976

References
Attias J and Bonnet JL. A specific alkaline p-nitrophenylphosphatase activity from baker's yeast. Biochim Biophys Acta 268:422-30 (1972) PMID:4554643
Attias J and Durand H. Further characterization of a specific p-nitrophenylphosphatase from baker's yeast. Biochim Biophys Acta 321:561-8 (1973) PMID:4357666
